iAM_Pf480: Citric Acid Cycle
Organism: Plasmodium falciparum 3D7
9 reactions and 14 genes.
The model file names no subsystems; reactions are grouped by the subsystem or pathway that their identifiers have in BiGG, VMH, KEGG or MetaCyc, so a group may be only a fragment of its pathway.

reaction | equation | compartment | EC | gene rule | PMID
ACONTa: Aconitase (half-reaction A, Citrate hydro-lyase) | Citrate <=> Cis-Aconitate + H2O | cytosol | 4.2.1.3 | IRP | -
ACONTb: Aconitase (half-reaction B, Isocitrate hydro-lyase) | Cis-Aconitate + H2O <=> Isocitrate | cytosol | 4.2.1.3 | IRP | -
FUMm: Fumarase  mitochondrial | Fumarate + H2O <=> L-Malate | mitochondria | 4.2.1.2 | FH | -
CSm: Citrate synthase | Acetyl-CoA + H2O + Oxaloacetate <=> Citrate + CoA + H+ | mitochondria | 2.3.3.16, 2.3.3.1, 2.3.3.3 | PF3D7_1022500 or PF3D7_0609200 | -
ICDHym: Isocitrate dehydrogenase  NADP | Isocitrate + NADP+ <=> 2-Oxoglutarate + CO2 + NADPH | mitochondria | 1.1.1.42 | IDH | -
AKGDm: 2-oxoglutarate dehydrogenase | 2-Oxoglutarate + CoA + NAD+ => CO2 + NADH + Succinyl-CoA | mitochondria | 1.2.1.52, 2.3.1.61, 1.8.1.4, 1.2.4.2 | (KDH or BCKDHA) and PF3D7_1320800 and (aLipDH or LPD1) | -
SUCOAS1m: Succinyl-CoA ligase (GDP-forming) | CoA + GTP + Succinate <=> GDP + Phosphate + Succinyl-CoA | mitochondria | 6.2.1.4 | (PF3D7_1437700 or SCS-beta) and SCS-alpha | -
SUCOASm: Succinate  CoA ligase  ADP forming | ATP + CoA + Succinate <=> ADP + Phosphate + Succinyl-CoA | mitochondria | 6.2.1.5 | (PF3D7_1437700 or SCS-beta) and SCS-alpha | -
MDH: Malate dehydrogenase | L-Malate + NAD+ <=> H+ + NADH + Oxaloacetate | cytosol | 1.1.1.37, 1.1.1.299 | MDH | -